Reaction: H(+) (MNXM1) + 2-ethylhexan-1-ol (MNXM4288) + 2-ethylhexyl phthalate (MNXM4670) = bis(2-ethylhexyl)phthalate (MNXM4490) + H2O (WATER)
Mass and charge balanced.

The same reaction in each source database:
- KEGG: Bis(2-ethylhexyl)phthalate + H2O <=> Mono-(2-ethylhexyl)phthalate + 2-Ethylhexan-1-ol
- MetaCyc: H2O + bis(2-ethylhexyl)phthalate => H+ + 2-ethylhexan-1-ol + 2-ethylhexyl phthalate
- Rhea: bis(2-ethylhexyl)phthalate + H2O = 2-ethylhexan-1-ol + 2-ethylhexyl phthalate + H(+)
- ModelSEED: H2O + Dioctyl phthalate = H+ + 2-Ethyl-1-hexanol + 2-Ethylhexyl phthalate

Names: bis(2-ethylhexyl)phthalate acylhydrolase; Bis(2-ethylhexyl)phthalate acylhydrolase; DEHP esterase; R04202; bis(2-ethylhexyl)phthalate esterase
EC numbers: 3.1.1.60 (bis(2-ethylhexyl)phthalate esterase)
Source identifiers: KEGG R04202, MetaCyc BIS2-ETHYLHEXYLPHTHALATE-ESTERASE-RXN, Rhea 15529, ModelSEED rxn02932
MetaNetX MNXR108731
